Organism: Homo sapiens

Regulation collected from pathway and interaction resources:
1. AR (Androgen receptor) regulates transcription of [this gene product] [HTRIdb; PMID 20610535]
2. E2F4 (Transcription factor E2F4) regulates transcription of [this gene product] [HTRIdb; PMID 17531812]
3. FOXP3 (Forkhead box protein P3) regulates transcription of [this gene product] [HTRIdb; PMID 20554955]
4. Binding partners, no direction known: APP [HINT, InnateDB; PMID 21244100, 21832049]

Intercellular roles and location: adhesion, cell adhesion, intracellular, ion channel, plasma membrane, transporter

Target: KCNAB1
Identifier: Q14722
Protein name: Voltage-gated potassium channel subunit beta-1